Organism: Homo sapiens
EC: 2.3.1.-, 3.1.1.32, 3.1.1.4
Specific function: Exhibits PLA1/2 activity, catalyzing the calcium-independent hydrolysis of acyl groups in various phosphotidylcholines (PC) and phosphatidylethanolamine (PE). For most substrates, PLA1 activity is much higher than PLA2 activity. Specifically catalyzes the release of fatty acids from phospholipids in adipose tissue (By similarity). N- and O-acylation activity is hardly detectable. Might decrease protein phosphatase 2A (PP2A) activity.

## Reactions
Phosphatidylcholine + Water = 1-acylglycerophosphocholine + a carboxylate (experimental data)
Phosphatidylcholine + Water = 2-acylglycerophosphocholine + a carboxylate (experimental data)
Phosphatidylcholine + Water = 1-Acyl-sn-glycero-3-phosphocholine + Fatty acid (experimental data; R01315)
Phosphatidylcholine + Water = 2-Acyl-sn-glycero-3-phosphocholine + Fatty acid (experimental data; R01316)
Phosphatidylcholine + Water = 1-Acyl-sn-glycero-3-phosphocholine + Arachidonic acid (experimental data; R01317)
Phosphatidylethanolamine + Water = 1-Acyl-sn-glycero-3-phosphoethanolamine + Fatty acid (experimental data; R02053)
Phosphatidylethanolamine + Water = 2-Acyl-sn-glycero-3-phosphoethanolamine + Fatty acid (experimental data; R02054)
Phosphatidylserine + Water = 2-Acyl-sn-glycero-3-phosphoserine + Fatty acid (experimental data; R04034)
Phosphatidylcholine + Water = 1-Acyl-sn-glycero-3-phosphocholine + Linoleic acid (experimental data; R07064)
O-1-Alk-1-enyl-2-acyl-sn-glycero-3-phosphoethanolamine + Water = 1-(1-Alkenyl)-sn-glycero-3-phosphoethanolamine + Carboxylate (experimental data; R07379)
1-Radyl-2-acyl-sn-glycero-3-phosphocholine + Water = 1-Organyl-2-lyso-sn-glycero-3-phosphocholine + Carboxylate (experimental data; R07387)
Phosphatidylcholine + Water = 1-Acyl-sn-glycero-3-phosphocholine + alpha-Linolenic acid (experimental data; R07859)
Phosphatidylcholine + Water = 2-Acyl-sn-glycero-3-phosphocholine + alpha-Linolenic acid (experimental data; R07860)

## Pathways
alpha-Linolenic acid metabolism (map00592); Arachidonic acid metabolism (map00590); Ether lipid metabolism (map00565); Glycerophospholipid metabolism (map00564); Linoleic acid metabolism (map00591)

## Associated metabolites
Water; Arachidonic acid; Linoleic acid; alpha-Linolenic acid; 1,2-Dihexanoyl-sn-glycero-3-phosphoethanolamine

## Gene Ontology
Biological process: phosphatidylserine acyl-chain remodeling; phosphatidylinositol acyl-chain remodeling; phosphatidylethanolamine acyl-chain remodeling; phosphatidylcholine acyl-chain remodeling; negative regulation of cell cycle; lipid catabolic process; glycerophospholipid biosynthetic process
Cellular component: integral to membrane; perinuclear region of cytoplasm; cytosol; endoplasmic reticulum
Molecular function: phospholipase A2 activity; phosphatidylserine 1-acylhydrolase activity; phosphatidylcholine 1-acylhydrolase activity; 1-acyl-2-lysophosphatidylserine acylhydrolase activity

Protein: HRAS-like suppressor 3 (gene PLA2G16, UniProt P53816, HMDBP11787, locus 11q12.3); also called HRSL3, Adipose-specific phospholipase A2, Group XVI phospholipase A1/A2, H-rev 107 protein homolog, HRAS-like suppressor 1, HREV107-1, HREV107-3, Renal carcinoma antigen NY-REN-65, AdPLA